High-throughput cluster 86
Organism: Saccharomyces cerevisiae S288C
Source: YHTP2008, clusters from affinity purification and mass spectrometry

Subunits:
ACK1
IPP1
ROM2
TUS1
YPL066W